NuRD.1 complex

Organism: Homo sapiens

Subunits:
Chromodomain-helicase-DNA-binding protein 4 (CHD4, UniProt Q14839), EC 3.6.4.12. Component of the histone deacetylase NuRD complex which participates in the remodeling of chromatin by deacetylating histones.
HDAC1 protein (HDAC1, UniProt Q6IT96)
Histone deacetylase 2 (HDAC2, UniProt Q92769), EC 3.5.1.98. Forms transcriptional repressor complexes by associating with MAD, SIN3, YY1 and N-COR. Interacts in the late S-phase of DNA-replication with DNMT1 in the other transcriptional repressor complex composed of DNMT1, DMAP1, PCNA, CAF1. Deacetylates TSHZ3 and regulates its transcriptional repressor activity
Methyl-CpG-binding domain protein 3 (MBD3, UniProt O95983). Acts as transcriptional repressor and plays a role in gene silencing. Does not bind to DNA by itself (PubMed:12124384). Binds to DNA with a preference for sites containing methylated CpG dinucleotides (in vitro). Binds to a lesser degree DNA containing unmethylated CpG dinucleotides (PubMed:24307175). Recruits histone deacetylases and DNA methyltransferases.
Metastasis-associated protein MTA1 (MTA1, UniProt Q13330). Transcriptional coregulator which can act as both a transcriptional corepressor and coactivator. As a part of the histone-deacetylase multiprotein complex (NuRD), regulates transcription of its targets by modifying the acetylation status of the target chromatin and cofactor accessibility to the target DNA. In conjunction with other components of NuRD, acts as a transcriptional corepressor of BRCA1, ESR1, TFF1 and CDKN1A. Acts as a transcriptional coactivator of BCAS3, PAX5 and SUMO2, independent of the NuRD complex. Stimulates the expression of WNT1 by inhibiting the expression of its transcriptional corepressor SIX3. Plays a role in the inflammatory responses, both as a target and as a component of the NF-kappa-B signaling and regulates a subset of proinflammatory cytokines such as IL1B, MIP2, and TNF. Regulates p53-dependent and -independent DNA repair processes following genotoxic stress. Regulates the stability and function of p53/TP53 by inhibiting its ubiquitination by COP1 and MDM2 thereby regulating the p53-dependent DNA repair. Plays an important role in tumorigenesis, tumor invasion, and metastasis. Involved in the epigenetic regulation of ESR1 expression in breast cancer in a TFAP2C, IFI16 and HDAC4/5/6-dependent manner. Plays a role in the regulation of the circadian clock and is essential for the generation and maintenance of circadian rhythms under constant light and for normal entrainment of behavior to light-dark (LD) cycles. Positively regulates the CLOCK-ARNTL/BMAL1 heterodimer mediated transcriptional activation of its own transcription and the transcription of CRY1. Regulates deacetylation of ARNTL/BMAL1 by regulating SIRT1 expression, resulting in derepressing CRY1-mediated transcription repression. Isoform Short binds to ESR1 and sequesters it in the cytoplasm and enhances its non-genomic responses.
Metastasis-associated protein MTA3 (MTA3, UniProt Q9BTC8). Plays a role in maintenance of the normal epithelial architecture through the repression of SNAI1 transcription in a histone deacetylase-dependent manner, and thus the regulation of E-cadherin levels. Contributes to transcriptional repression by BCL6.
Histone-binding protein RBBP4 (RBBP4, UniProt Q09028). Core histone-binding subunit that may target chromatin assembly factors, chromatin remodeling factors and histone deacetylases to their histone substrates in a manner that is regulated by nucleosomal DNA. Component of several complexes which regulate chromatin metabolism. These include the chromatin assembly factor 1 (CAF-1) complex, which is required for chromatin assembly following DNA replication and DNA repair; the core histone deacetylase (HDAC) complex, which promotes histone deacetylation and consequent transcriptional repression; the nucleosome remodeling and histone deacetylase complex (the NuRD complex), which promotes transcriptional repression by histone deacetylation and nucleosome remodeling; the PRC2/EED-EZH2 complex, which promotes repression of homeotic genes during development; and the NURF (nucleosome remodeling factor) complex.
Histone-binding protein RBBP7 (RBBP7, UniProt Q16576). Core histone-binding subunit that may target chromatin remodeling factors, histone acetyltransferases and histone deacetylases to their histone substrates in a manner that is regulated by nucleosomal DNA. Component of several complexes which regulate chromatin metabolism. These include the type B histone acetyltransferase (HAT) complex, which is required for chromatin assembly following DNA replication; the core histone deacetylase (HDAC) complex, which promotes histone deacetylation and consequent transcriptional repression; the nucleosome remodeling and histone deacetylase complex (the NuRD complex), which promotes transcriptional repression by histone deacetylation and nucleosome remodeling; and the PRC2/EED-EZH2 complex, which promotes repression of homeotic genes during development; and the NURF (nucleosome remodeling factor) complex.